Secondary metabolite biosynthesis in Trichoderma harzianum (strain CBS 226.95 / KCTC 16976) (Green mold) (Hypocrea lixii)

Class: Secondary metabolite biosynthesis

Member: Non-reducing polyketide synthase hznA, gene hznA, UniProt A0A2T4A538, EC 2.3.1.-
  holo-[ACP] + 6 malonyl-CoA + acetyl-CoA + 6 H(+) => 3,5,7,9,11,13-hexaoxotetradecanoyl-[ACP] + 6 CO2 + 7 CoA [RHEA:64484] PMID:33957045
  Cofactors: pantetheine 4'-phosphate
  Function: Non-reducing polyketide synthase; part of the gene cluster that mediates the biosynthesis of dichlorodiaporthin (PubMed:33957045). The non-reducing polyketide synthase hznA performs the condensation of one acetyl-CoA starter unit with 6 malonyl-CoA units to produce dihydrocitreoisocoumarin. As hznA lacks a releasing domain, the thioesterase hznB is necessary to break the thioester bond and release dihydrocitreoisocoumarin from hznA (PubMed:33957045). The short chain dehydrogenase hznC and the bifunctional methyltransferase-halogenase hznE then act simultaneously, resulting in the formation of dichlorodiaporthin. The halogenase domain of hznE catalyzes the dichlorination of dehydrocitreoisocoumarin, the short chain dehydrogenase hznC is site-selective toward the C10 ketone for dihydrocitreoisocoumarin reduction and the methyltransferase domain of hznE performs 6-O methylation to produce final dichlorodiaporthin (PubMed:33957045).
  Evidence for the pathway: experimental (PMID:33957045)
Member: Thioesterase hznB, gene hznB, UniProt A0A2T4A563, EC 3.1.2.-
  3,5,7,9,11,13-hexaoxotetradecanoyl-[ACP] => dehydrocitreoisocoumarin + holo-[ACP] + H2O [RHEA:64492] PMID:33957045
  Cofactors: Zn(2+)
  Evidence for the pathway: experimental (PMID:33957045)
Member: Short chain dehydrogenase hznC, gene hznC, UniProt A0A2T4A574, EC 1.-.-.-
  Function: Short chain dehydrogenase; part of the gene cluster that mediates the biosynthesis of dichlorodiaporthin (PubMed:33957045). Within the pathway, hznC is involved in the transformation of dihydrocitreoisocoumarin into dichlorodiaporthin. More specifically, it catalyzes the oxidation of the C10 ketone of dihydrocitreoisocoumarin (PubMed:33957045). The non-reducing polyketide synthase hznA performs the condensation of one acetyl-CoA starter unit with 6 malonyl-CoA units to produce dihydrocitreoisocoumarin. As hznA lacks a releasing domain, the thioesterase hznB is necessary to break the thioester bond and release dihydrocitreoisocoumarin from hznA (PubMed:33957045). The short chain dehydrogenase hznC, the methyltransferase-halogenase hznE then act simultaneously, resulting in the formation of dichlorodiaporthin. The halogenase domain of hznE catalyzes the dichlorination of dehydrocitreoisocoumarin, the short chain dehydrogenase hznC is site-selective toward the C10 ketone for dihydrocitreoisocoumarin reduction and he methyltransferase domain of hznE performs 6-O methylation to produce final dichlorodiaporthin (PubMed:33957045).
  Evidence for the pathway: experimental (PMID:33957045)
